# RAF proto-oncogene serine/threonine-protein kinases (RAF proto-oncogene serine/threonine-protein kinase, RAF1, UniProt P04049)

Organism: Homo sapiens
EC: 2.7.11.1

## Reactions it takes part in
GTPase HRas => RAF proto-oncogene serine/threonine-protein kinases
RAF proto-oncogene serine/threonine-protein kinases => Proliferation + Differentiation

## Regulation
GTPase HRas with GTP activates (+) RAF proto-oncogene serine/threonine-protein kinases
RAF proto-oncogene serine/threonine-protein kinases activates (+) Dual specificity mitogen-activated protein kinase kinase 1
Protein kinase C complex activates (+) RAF proto-oncogene serine/threonine-protein kinases

## Function
Involved in the transduction of mitogenic signals from the cell membrane to the nucleus. Part of the Ras-dependent signaling pathway from receptors to the nucleus. Protects cells from apoptosis mediated by STK3